2-methyl-6-phytyl-1,4-hydroquinone methyltransferase
Rhea reaction RHEA:37999

Enzyme classification: EC 2.1.1.295, 2-methyl-6-phytyl-1,4-hydroquinone methyltransferase
Equation: 2-methyl-6-(all-trans-nonaprenyl)benzene-1,4-diol + S-adenosyl-L-methionine = plastoquinol-9 + S-adenosyl-L-homocysteine + H(+)
Left side:
- 2-methyl-6-(all-trans-nonaprenyl)benzene-1,4-diol [2-methyl-6-all-trans-nonaprenyl-1,4-benzoquinone]: CHEBI:75402; formula C52H80O2, charge 0; SMILES CC(C)=CCC/C(C)=C/CC/C(C)=C/CC/C(C)=C/CC/C(C)=C/CC/C(C)=C/CC/C(C)=C/CC/C(C)=C/CC/C(C)=C/Cc1cc(O)cc(C)c1O
- S-adenosyl-L-methionine [S-adenosyl-L-methionine zwitterion]: CHEBI:59789; formula C15H23N6O5S, charge 1; SMILES C[S+](CC[C@H]([NH3+])C(=O)[O-])C[C@H]1O[C@@H](n2cnc3c(N)ncnc32)[C@H](O)[C@@H]1O
Right side:
- plastoquinol-9: CHEBI:28026; formula C53H82O2, charge 0; SMILES CC(C)=CCC/C(C)=C/CC/C(C)=C/CC/C(C)=C/CC/C(C)=C/CC/C(C)=C/CC/C(C)=C/CC/C(C)=C/CC/C(C)=C/Cc1cc(O)c(C)c(C)c1O
- S-adenosyl-L-homocysteine [S-adenosyl-L-homocysteine zwitterion]: CHEBI:57856; formula C14H20N6O5S, charge 0; SMILES Nc1ncnc2c1ncn2[C@@H]1O[C@H](CSCC[C@H]([NH3+])C(=O)[O-])[C@@H](O)[C@H]1O
- H(+) [hydron]: CHEBI:15378; formula H, charge 1; SMILES [H+]
Reaction SMILES (left to right): CC(C)=CCC/C(C)=C/CC/C(C)=C/CC/C(C)=C/CC/C(C)=C/CC/C(C)=C/CC/C(C)=C/CC/C(C)=C/CC/C(C)=C/CC1=C(O)C(C)=CC(O)=C1.C[S+](CC[C@H]([NH3+])C(=O)[O-])C[C@H]1O[C@@H](N2C=NC3=C2N=CN=C3N)[C@H](O)[C@@H]1O>>CC(C)=CCC/C(C)=C/CC/C(C)=C/CC/C(C)=C/CC/C(C)=C/CC/C(C)=C/CC/C(C)=C/CC/C(C)=C/CC/C(C)=C/CC1=CC(O)=C(C)C(C)=C1O.NC1=NC=NC2=C1N=CN2[C@@H]1O[C@H](CSCC[C@H]([NH3+])C(=O)[O-])[C@@H](O)[C@H]1O.[H+]
Status: approved, chemically balanced.
Gene Ontology function: GO:0051742 2-methyl-6-solanyl-1,4-benzoquinone methyltransferase activity
Cross-references: MetaCyc RXN-2762; KEGG R10709

Enzymes curated in Swiss-Prot (5 proteins, 4 organisms):
- Arabidopsis thaliana (Mouse-ear cress): VTE3, 2-methyl-6-phytyl-1,4-hydroquinone methyltransferase, chloroplastic (Q9LY74; experimental; PMID:14508009)
- Synechocystis sp. (strain ATCC 27184 / PCC 6803 / Kazusa): sll0418, 2-methyl-6-phytyl-1,4-hydroquinone methyltransferase (P74388; experimental; PMID:11821038)
- Oryza sativa subsp. japonica (Rice): Os12g0615400, 2-methyl-6-phytyl-1,4-hydroquinone methyltransferase 2, chloroplastic (Q2QM69); ARSM2, 2-methyl-6-phytyl-1,4-hydroquinone methyltransferase 1, chloroplastic (Q6ZLD3)
- Spinacia oleracea (Spinach): 2-methyl-6-phytyl-1,4-hydroquinone methyltransferase, chloroplastic (P23525)

Literature: PMID:14508009, PMID:11821038
